CSRP1 (Homo sapiens): relations recorded in Comparative Toxicogenomics Database
Pathway Commons computed the links between genes from records about chemicals. Many just mean that two genes share a chemical or a treatment in the cited papers.

CSRP1 has its expression controlled by ESR2 [PMID 20884965]; NOG [PMID 27188386]; PPARA [PMID 19710929].
CSRP1 is affected by 2,3,7,8-tetrachlorodibenzodioxine [PMID 20106945, 21632981, 34747641]; 2,4,6-tribromophenol [PMID 31675489]; 2-methylcholine [PMID 21179406]; 3,3',5,5'-tetrabromobisphenol A [PMID 31675489]; 4,4'-sulfonyldiphenol [PMID 34186270]; Arsenic Trioxide [PMID 21461292]; Bisphenol B [PMID 34186270]; CGP 52608 [PMID 28238834]; FR900359 [PMID 37730182]; N(alpha)-methyl-L-tryptophan [PMID 31054353]; Silver [PMID 26014281, 28959546]; Vitamin E [PMID 19244175]; acrolein [PMID 32699268]; aldehyde [PMID 25014914]; all-trans-retinoic acid [PMID 15498508, 21934132]; alpha-pinene [PMID 32699268]; artenimol; bis(2-ethylhexyl) phthalate [PMID 31163220]; bisphenol A [PMID 31675489, 37567409]; bisphenol F [PMID 34186270]; butan-1-ol [PMID 29432896]; butanal [PMID 26079696]; cisplatin [PMID 27392435, 27594783]; cobalt dichloride [PMID 19320972, 19376846]; copper(II) sulfate [PMID 19549813].
CSRP1 is affected by cyclosporin A [PMID 25562108]; dorsomorphin [PMID 27188386]; doxorubicin [PMID 29385562, 29803840]; entinostat [PMID 27188386]; genistein [PMID 20884965]; ivermectin [PMID 32959892]; leflunomide [PMID 28988120]; mercury dibromide [PMID 27188386]; ozone [PMID 32699268]; paracetamol [PMID 29067470]; pentanal [PMID 26079696]; phenylmercury acetate [PMID 26272509, 27188386]; pirinixic acid [PMID 19710929]; propanal [PMID 26079696]; quercetin [PMID 35688186]; ribonucleotide; silicon dioxide [PMID 25895662]; sulforaphane [PMID 31838189]; sunitinib [PMID 31533062]; tamibarotene [PMID 15498508]; temozolomide [PMID 31758290]; trichostatin A [PMID 24935251, 26272509, 27188386]; tunicamycin [PMID 29453283]; valproic acid [PMID 23179753, 24383497, 26272509, 27188386, 28001369, 29154799]; volatile organic compound [PMID 32699268].
CSRP1 is affected by vorinostat [PMID 27188386].
CSRP1 is in a complex with RORA.